A glycan

[Properties]
Composition: (Glc)3 (cyclic)2

The glycan described above: Cyclomaltodextrin
KEGG glycan G10546
Also called: (Glc)3 (cyclic)2

[Comment]
Same as: C00973
